A lipid-related gene of Danio rerio (LIPID MAPS Proteome Database).

GO process: negative regulation of phosphatidylinositol 3-kinase activity (ISS)
GO component: integral component of membrane (IEA); plasma membrane (IEA)
Domains: Kringle; Kringle, conserved site; Kringle-like fold

Together, these records describe pik3ip1, phosphoinositide-3-kinase interacting protein 1 (Danio rerio).